diisononyl phthalate (part 5 of 8)
Mus musculus, Comparative Toxicogenomics Database, MeSH C012125

- [bisphenol A co-treated with Diethylhexyl Phthalate co-treated with Dibutyl Phthalate co-treated with butylbenzyl phthalate co-treated with diethyl phthalate co-treated with di-n-octyl phthalate co-treated with diisodecyl phthalate co-treated with diisononyl phthalate] results in increased expression of MVD mRNA (PMID 35739755)
- [diethyl phthalate co-treated with Diethylhexyl Phthalate co-treated with diisononyl phthalate co-treated with Dibutyl Phthalate co-treated with diisobutyl phthalate co-treated with butylbenzyl phthalate] affects the expression of MYO10 mRNA (PMID 39150890)
- [diethyl phthalate co-treated with Diethylhexyl Phthalate co-treated with diisononyl phthalate co-treated with Dibutyl Phthalate co-treated with diisobutyl phthalate co-treated with butylbenzyl phthalate] affects the expression of NAB2 mRNA (PMID 39150890)
- [diethyl phthalate co-treated with Diethylhexyl Phthalate co-treated with diisononyl phthalate co-treated with Dibutyl Phthalate co-treated with diisobutyl phthalate co-treated with butylbenzyl phthalate] affects the expression of NACAD mRNA (PMID 39150890)
- [diethyl phthalate co-treated with Diethylhexyl Phthalate co-treated with diisononyl phthalate co-treated with Dibutyl Phthalate co-treated with diisobutyl phthalate co-treated with butylbenzyl phthalate] affects the expression of NAIP1 mRNA (PMID 39150890)
- [diethyl phthalate co-treated with Diethylhexyl Phthalate co-treated with diisononyl phthalate co-treated with Dibutyl Phthalate co-treated with diisobutyl phthalate co-treated with butylbenzyl phthalate] affects the expression of NCALD mRNA (PMID 39150890)
- [diethyl phthalate co-treated with Diethylhexyl Phthalate co-treated with diisononyl phthalate co-treated with Dibutyl Phthalate co-treated with diisobutyl phthalate co-treated with butylbenzyl phthalate] affects the expression of NCEH1 mRNA (PMID 39150890)
- [bisphenol A co-treated with Diethylhexyl Phthalate co-treated with Dibutyl Phthalate co-treated with butylbenzyl phthalate co-treated with diethyl phthalate co-treated with di-n-octyl phthalate co-treated with diisodecyl phthalate co-treated with diisononyl phthalate] results in increased expression of NCF1 mRNA (PMID 35739755)
- [diethyl phthalate co-treated with Diethylhexyl Phthalate co-treated with diisononyl phthalate co-treated with Dibutyl Phthalate co-treated with diisobutyl phthalate co-treated with butylbenzyl phthalate] affects the expression of NCS1 mRNA (PMID 39150890)
- [diethyl phthalate co-treated with Diethylhexyl Phthalate co-treated with diisononyl phthalate co-treated with Dibutyl Phthalate co-treated with diisobutyl phthalate co-treated with butylbenzyl phthalate] affects the expression of NDN mRNA (PMID 39150890)
- [diethyl phthalate co-treated with Diethylhexyl Phthalate co-treated with diisononyl phthalate co-treated with Dibutyl Phthalate co-treated with diisobutyl phthalate co-treated with butylbenzyl phthalate] affects the expression of NDUFS1 mRNA (PMID 39150890)
- [bisphenol A co-treated with Diethylhexyl Phthalate co-treated with diethyl phthalate co-treated with diisononyl phthalate co-treated with di-n-octyl phthalate co-treated with Dibutyl Phthalate co-treated with butylbenzyl phthalate co-treated with diisodecyl phthalate] results in decreased expression of NFE2L2 mRNA (PMID 37364641)
- [diethyl phthalate co-treated with Dibutyl Phthalate co-treated with diisobutyl phthalate co-treated with Diethylhexyl Phthalate co-treated with butylbenzyl phthalate co-treated with diisononyl phthalate] results in increased expression of NFE2L2 mRNA (PMID 37021957)
- [diethyl phthalate co-treated with Diethylhexyl Phthalate co-treated with diisononyl phthalate co-treated with Dibutyl Phthalate co-treated with diisobutyl phthalate co-treated with butylbenzyl phthalate] affects the expression of NFE2L2 mRNA (PMID 39150890)
- [diethyl phthalate co-treated with Diethylhexyl Phthalate co-treated with diisononyl phthalate co-treated with Dibutyl Phthalate co-treated with diisobutyl phthalate co-treated with butylbenzyl phthalate] affects the expression of NFE2L3 mRNA (PMID 39150890)
- [diethyl phthalate co-treated with Diethylhexyl Phthalate co-treated with diisononyl phthalate co-treated with Dibutyl Phthalate co-treated with diisobutyl phthalate co-treated with butylbenzyl phthalate] affects the expression of NMRK1 mRNA (PMID 39150890)
- [diethyl phthalate co-treated with Diethylhexyl Phthalate co-treated with diisononyl phthalate co-treated with Dibutyl Phthalate co-treated with diisobutyl phthalate co-treated with butylbenzyl phthalate] affects the expression of NNAT mRNA (PMID 39150890)
- [diethyl phthalate co-treated with Diethylhexyl Phthalate co-treated with diisononyl phthalate co-treated with Dibutyl Phthalate co-treated with diisobutyl phthalate co-treated with butylbenzyl phthalate] affects the expression of NOL4 mRNA (PMID 39150890)
- [diethyl phthalate co-treated with Diethylhexyl Phthalate co-treated with diisononyl phthalate co-treated with Dibutyl Phthalate co-treated with diisobutyl phthalate co-treated with butylbenzyl phthalate] affects the expression of NOS2 mRNA (PMID 39150890)
- diisononyl phthalate promotes the reaction [Dexamethasone results in decreased expression of NOS3 protein] (PMID 30940551)
- Enalapril inhibits the reaction [diisononyl phthalate promotes the reaction [Dexamethasone results in decreased expression of NOS3 protein]] (PMID 30940551)
- [diethyl phthalate co-treated with Diethylhexyl Phthalate co-treated with diisononyl phthalate co-treated with Dibutyl Phthalate co-treated with diisobutyl phthalate co-treated with butylbenzyl phthalate] affects the expression of NOTCH4 mRNA (PMID 39150890)
- [diethyl phthalate co-treated with Diethylhexyl Phthalate co-treated with diisononyl phthalate co-treated with Dibutyl Phthalate co-treated with diisobutyl phthalate co-treated with butylbenzyl phthalate] affects the expression of NPL mRNA (PMID 39150890)
- [diethyl phthalate co-treated with Diethylhexyl Phthalate co-treated with diisononyl phthalate co-treated with Dibutyl Phthalate co-treated with diisobutyl phthalate co-treated with butylbenzyl phthalate] affects the expression of NR1H4 mRNA (PMID 39150890)
- [diethyl phthalate co-treated with Diethylhexyl Phthalate co-treated with diisononyl phthalate co-treated with Dibutyl Phthalate co-treated with diisobutyl phthalate co-treated with butylbenzyl phthalate] affects the expression of NR4A1 mRNA (PMID 39150890)
- [diethyl phthalate co-treated with Diethylhexyl Phthalate co-treated with diisononyl phthalate co-treated with Dibutyl Phthalate co-treated with diisobutyl phthalate co-treated with butylbenzyl phthalate] affects the expression of NR4A2 mRNA (PMID 39150890)
- [diethyl phthalate co-treated with Diethylhexyl Phthalate co-treated with diisononyl phthalate co-treated with Dibutyl Phthalate co-treated with diisobutyl phthalate co-treated with butylbenzyl phthalate] affects the expression of NR4A3 mRNA (PMID 39150890)
- [diethyl phthalate co-treated with Diethylhexyl Phthalate co-treated with diisononyl phthalate co-treated with Dibutyl Phthalate co-treated with diisobutyl phthalate co-treated with butylbenzyl phthalate] affects the expression of NRBP2 mRNA (PMID 39150890)
- [diethyl phthalate co-treated with Diethylhexyl Phthalate co-treated with diisononyl phthalate co-treated with Dibutyl Phthalate co-treated with diisobutyl phthalate co-treated with butylbenzyl phthalate] affects the expression of NSG1 mRNA (PMID 39150890)
- [diethyl phthalate co-treated with Diethylhexyl Phthalate co-treated with diisononyl phthalate co-treated with Dibutyl Phthalate co-treated with diisobutyl phthalate co-treated with butylbenzyl phthalate] affects the expression of NTN4 mRNA (PMID 39150890)
- [diethyl phthalate co-treated with Diethylhexyl Phthalate co-treated with diisononyl phthalate co-treated with Dibutyl Phthalate co-treated with diisobutyl phthalate co-treated with butylbenzyl phthalate] affects the expression of NUP210 mRNA (PMID 39150890)
- [diethyl phthalate co-treated with Diethylhexyl Phthalate co-treated with diisononyl phthalate co-treated with Dibutyl Phthalate co-treated with diisobutyl phthalate co-treated with butylbenzyl phthalate] affects the expression of NXF3 mRNA (PMID 39150890)
- [bisphenol A co-treated with Diethylhexyl Phthalate co-treated with diethyl phthalate co-treated with diisononyl phthalate co-treated with di-n-octyl phthalate co-treated with Dibutyl Phthalate co-treated with butylbenzyl phthalate co-treated with diisodecyl phthalate] results in decreased expression of OCLN protein (PMID 37364641)
- [diethyl phthalate co-treated with Diethylhexyl Phthalate co-treated with diisononyl phthalate co-treated with Dibutyl Phthalate co-treated with diisobutyl phthalate co-treated with butylbenzyl phthalate] affects the expression of OLFML3 mRNA (PMID 39150890)
- [diethyl phthalate co-treated with Diethylhexyl Phthalate co-treated with diisononyl phthalate co-treated with Dibutyl Phthalate co-treated with diisobutyl phthalate co-treated with butylbenzyl phthalate] affects the expression of OPRL1 mRNA (PMID 39150890)
- [diethyl phthalate co-treated with Diethylhexyl Phthalate co-treated with diisononyl phthalate co-treated with Dibutyl Phthalate co-treated with diisobutyl phthalate co-treated with butylbenzyl phthalate] affects the expression of OR5M3B mRNA (PMID 39150890)
- [diethyl phthalate co-treated with Diethylhexyl Phthalate co-treated with diisononyl phthalate co-treated with Dibutyl Phthalate co-treated with diisobutyl phthalate co-treated with butylbenzyl phthalate] affects the expression of OR6C69B mRNA (PMID 39150890)
- [diethyl phthalate co-treated with Diethylhexyl Phthalate co-treated with diisononyl phthalate co-treated with Dibutyl Phthalate co-treated with diisobutyl phthalate co-treated with butylbenzyl phthalate] affects the expression of OSGIN2 mRNA (PMID 39150890)
- dehydroxymethylepoxyquinomicin inhibits the reaction [[Formaldehyde co-treated with diisononyl phthalate] promotes the reaction [OVAL protein results in increased expression of TSLP protein]] (PMID 29758289)
- dehydroxymethylepoxyquinomicin inhibits the reaction [[Formaldehyde co-treated with diisononyl phthalate] promotes the reaction [OVAL protein results in increased phosphorylation of RELA protein]] (PMID 29758289)
- [diisononyl phthalate co-treated with OVAL protein] results in decreased expression of TNF mRNA (PMID 23148021)
- [Formaldehyde co-treated with diisononyl phthalate] promotes the reaction [OVAL protein results in increased expression of TSLP protein] (PMID 29758289)
- [Formaldehyde co-treated with diisononyl phthalate] promotes the reaction [OVAL protein results in increased phosphorylation of RELA protein] (PMID 29758289)
- Melatonin inhibits the reaction [[Formaldehyde co-treated with diisononyl phthalate] promotes the reaction [OVAL protein results in increased phosphorylation of RELA protein]] (PMID 29758289)
- [diethyl phthalate co-treated with Diethylhexyl Phthalate co-treated with diisononyl phthalate co-treated with Dibutyl Phthalate co-treated with diisobutyl phthalate co-treated with butylbenzyl phthalate] affects the expression of P4HA2 mRNA (PMID 39150890)
- [diethyl phthalate co-treated with Diethylhexyl Phthalate co-treated with diisononyl phthalate co-treated with Dibutyl Phthalate co-treated with diisobutyl phthalate co-treated with butylbenzyl phthalate] affects the expression of PALMD mRNA (PMID 39150890)
- [diethyl phthalate co-treated with Diethylhexyl Phthalate co-treated with diisononyl phthalate co-treated with Dibutyl Phthalate co-treated with diisobutyl phthalate co-treated with butylbenzyl phthalate] affects the expression of PAPSS2 mRNA (PMID 39150890)
- [diethyl phthalate co-treated with Diethylhexyl Phthalate co-treated with diisononyl phthalate co-treated with Dibutyl Phthalate co-treated with diisobutyl phthalate co-treated with butylbenzyl phthalate] results in increased expression of PBX3 mRNA (PMID 40323316)
- [diethyl phthalate co-treated with Diethylhexyl Phthalate co-treated with diisononyl phthalate co-treated with Dibutyl Phthalate co-treated with diisobutyl phthalate co-treated with butylbenzyl phthalate] affects the expression of PCCA mRNA (PMID 39150890)
- [diethyl phthalate co-treated with Diethylhexyl Phthalate co-treated with diisononyl phthalate co-treated with Dibutyl Phthalate co-treated with diisobutyl phthalate co-treated with butylbenzyl phthalate] affects the expression of PCDHGA11 mRNA (PMID 39150890)
- [bisphenol A co-treated with Diethylhexyl Phthalate co-treated with Dibutyl Phthalate co-treated with butylbenzyl phthalate co-treated with diethyl phthalate co-treated with di-n-octyl phthalate co-treated with diisodecyl phthalate co-treated with diisononyl phthalate] results in increased expression of PCK1 mRNA (PMID 35739755)
- [diethyl phthalate co-treated with Diethylhexyl Phthalate co-treated with diisononyl phthalate co-treated with Dibutyl Phthalate co-treated with diisobutyl phthalate co-treated with butylbenzyl phthalate] affects the expression of PCSK1N mRNA (PMID 39150890)
- [diethyl phthalate co-treated with Diethylhexyl Phthalate co-treated with diisononyl phthalate co-treated with Dibutyl Phthalate co-treated with diisobutyl phthalate co-treated with butylbenzyl phthalate] affects the expression of PCSK2 mRNA (PMID 39150890)
- [diethyl phthalate co-treated with Diethylhexyl Phthalate co-treated with diisononyl phthalate co-treated with Dibutyl Phthalate co-treated with diisobutyl phthalate co-treated with butylbenzyl phthalate] affects the expression of PCSK5 mRNA (PMID 39150890)
- [diethyl phthalate co-treated with Diethylhexyl Phthalate co-treated with Dibutyl Phthalate co-treated with diisobutyl phthalate co-treated with diisononyl phthalate co-treated with butylbenzyl phthalate] results in decreased secretion of PCSK9 protein (PMID 38954831)
- [diethyl phthalate co-treated with Diethylhexyl Phthalate co-treated with diisononyl phthalate co-treated with Dibutyl Phthalate co-treated with diisobutyl phthalate co-treated with butylbenzyl phthalate] affects the expression of PCYT1A mRNA (PMID 39150890)
- [diethyl phthalate co-treated with Diethylhexyl Phthalate co-treated with diisononyl phthalate co-treated with Dibutyl Phthalate co-treated with diisobutyl phthalate co-treated with butylbenzyl phthalate] affects the expression of PDE1B mRNA (PMID 39150890)
- [diethyl phthalate co-treated with Diethylhexyl Phthalate co-treated with diisononyl phthalate co-treated with Dibutyl Phthalate co-treated with diisobutyl phthalate co-treated with butylbenzyl phthalate] affects the expression of PDE3A mRNA (PMID 39150890)
- [diethyl phthalate co-treated with Diethylhexyl Phthalate co-treated with diisononyl phthalate co-treated with Dibutyl Phthalate co-treated with diisobutyl phthalate co-treated with butylbenzyl phthalate] affects the expression of PDE3B mRNA (PMID 39150890)
- [diethyl phthalate co-treated with Diethylhexyl Phthalate co-treated with diisononyl phthalate co-treated with Dibutyl Phthalate co-treated with diisobutyl phthalate co-treated with butylbenzyl phthalate] affects the expression of PDE4B mRNA (PMID 39150890)
- [diethyl phthalate co-treated with Diethylhexyl Phthalate co-treated with diisononyl phthalate co-treated with Dibutyl Phthalate co-treated with diisobutyl phthalate co-treated with butylbenzyl phthalate] affects the expression of PDE4D mRNA (PMID 39150890)
- [diethyl phthalate co-treated with Diethylhexyl Phthalate co-treated with Dibutyl Phthalate co-treated with diisobutyl phthalate co-treated with diisononyl phthalate co-treated with butylbenzyl phthalate] results in increased secretion of PDGFB protein (PMID 38954831)
- [diethyl phthalate co-treated with Diethylhexyl Phthalate co-treated with diisononyl phthalate co-treated with Dibutyl Phthalate co-treated with diisobutyl phthalate co-treated with butylbenzyl phthalate] affects the expression of PDGFC mRNA (PMID 39150890)
- [bisphenol A co-treated with Diethylhexyl Phthalate co-treated with diethyl phthalate co-treated with diisononyl phthalate co-treated with di-n-octyl phthalate co-treated with Dibutyl Phthalate co-treated with butylbenzyl phthalate co-treated with diisodecyl phthalate] results in decreased expression of PDK3 mRNA (PMID 37364641)
- [bisphenol A co-treated with Diethylhexyl Phthalate co-treated with diethyl phthalate co-treated with diisononyl phthalate co-treated with di-n-octyl phthalate co-treated with Dibutyl Phthalate co-treated with butylbenzyl phthalate co-treated with diisodecyl phthalate] results in decreased expression of PDK4 mRNA (PMID 37364641)
- [diethyl phthalate co-treated with Diethylhexyl Phthalate co-treated with diisononyl phthalate co-treated with Dibutyl Phthalate co-treated with diisobutyl phthalate co-treated with butylbenzyl phthalate] results in increased expression of PDK4 mRNA (PMID 39150890)
- [diethyl phthalate co-treated with Diethylhexyl Phthalate co-treated with diisononyl phthalate co-treated with Dibutyl Phthalate co-treated with diisobutyl phthalate co-treated with butylbenzyl phthalate] affects the expression of PDZRN3 mRNA (PMID 39150890)
- [diethyl phthalate co-treated with Diethylhexyl Phthalate co-treated with diisononyl phthalate co-treated with Dibutyl Phthalate co-treated with diisobutyl phthalate co-treated with butylbenzyl phthalate] affects the expression of PEG13 mRNA (PMID 39150890)
- [diethyl phthalate co-treated with Diethylhexyl Phthalate co-treated with diisononyl phthalate co-treated with Dibutyl Phthalate co-treated with diisobutyl phthalate co-treated with butylbenzyl phthalate] affects the expression of PER1 mRNA (PMID 39150890)
- [diethyl phthalate co-treated with Diethylhexyl Phthalate co-treated with diisononyl phthalate co-treated with Dibutyl Phthalate co-treated with diisobutyl phthalate co-treated with butylbenzyl phthalate] affects the expression of PEX5L mRNA (PMID 39150890)
- [bisphenol A co-treated with Diethylhexyl Phthalate co-treated with diethyl phthalate co-treated with diisononyl phthalate co-treated with di-n-octyl phthalate co-treated with Dibutyl Phthalate co-treated with butylbenzyl phthalate co-treated with diisodecyl phthalate] results in decreased expression of PFKP mRNA (PMID 37364641)
- [diethyl phthalate co-treated with Diethylhexyl Phthalate co-treated with diisononyl phthalate co-treated with Dibutyl Phthalate co-treated with diisobutyl phthalate co-treated with butylbenzyl phthalate] affects the expression of PFN2 mRNA (PMID 39150890)
- [bisphenol A co-treated with Diethylhexyl Phthalate co-treated with diethyl phthalate co-treated with diisononyl phthalate co-treated with di-n-octyl phthalate co-treated with Dibutyl Phthalate co-treated with butylbenzyl phthalate co-treated with diisodecyl phthalate] results in decreased expression of PGAM1 mRNA (PMID 37364641)
- [diethyl phthalate co-treated with Diethylhexyl Phthalate co-treated with diisononyl phthalate co-treated with Dibutyl Phthalate co-treated with diisobutyl phthalate co-treated with butylbenzyl phthalate] affects the expression of PHOSPHO1 mRNA (PMID 39150890)
- [diethyl phthalate co-treated with Diethylhexyl Phthalate co-treated with diisononyl phthalate co-treated with Dibutyl Phthalate co-treated with diisobutyl phthalate co-treated with butylbenzyl phthalate] affects the expression of PHTF1 mRNA (PMID 39150890)
- [bisphenol A co-treated with Diethylhexyl Phthalate co-treated with Dibutyl Phthalate co-treated with butylbenzyl phthalate co-treated with diethyl phthalate co-treated with di-n-octyl phthalate co-treated with diisodecyl phthalate co-treated with diisononyl phthalate] results in increased expression of PIK3R1 protein (PMID 35739755)
- [bisphenol A co-treated with Diethylhexyl Phthalate co-treated with diethyl phthalate co-treated with diisononyl phthalate co-treated with di-n-octyl phthalate co-treated with Dibutyl Phthalate co-treated with butylbenzyl phthalate co-treated with diisodecyl phthalate] results in increased expression of PIK3R1 protein (PMID 37364641)
- [diethyl phthalate co-treated with Diethylhexyl Phthalate co-treated with diisononyl phthalate co-treated with Dibutyl Phthalate co-treated with diisobutyl phthalate co-treated with butylbenzyl phthalate] affects the expression of PLAU mRNA (PMID 39150890)
- [diethyl phthalate co-treated with Diethylhexyl Phthalate co-treated with diisononyl phthalate co-treated with Dibutyl Phthalate co-treated with diisobutyl phthalate co-treated with butylbenzyl phthalate] affects the expression of PLCL2 mRNA (PMID 39150890)
- [diethyl phthalate co-treated with Dibutyl Phthalate co-treated with diisobutyl phthalate co-treated with Diethylhexyl Phthalate co-treated with butylbenzyl phthalate co-treated with diisononyl phthalate] results in increased expression of PLIN1 mRNA (PMID 37021957)
- [diethyl phthalate co-treated with Diethylhexyl Phthalate co-treated with diisononyl phthalate co-treated with Dibutyl Phthalate co-treated with diisobutyl phthalate co-treated with butylbenzyl phthalate] results in increased expression of PLIN1 mRNA (PMID 39150890)
- [diethyl phthalate co-treated with Diethylhexyl Phthalate co-treated with diisononyl phthalate co-treated with Dibutyl Phthalate co-treated with diisobutyl phthalate co-treated with butylbenzyl phthalate] affects the expression of PLIN2 mRNA (PMID 39150890)
- [diethyl phthalate co-treated with Diethylhexyl Phthalate co-treated with diisononyl phthalate co-treated with Dibutyl Phthalate co-treated with diisobutyl phthalate co-treated with butylbenzyl phthalate] affects the expression of PLIN5 mRNA (PMID 39150890)
- [diethyl phthalate co-treated with Diethylhexyl Phthalate co-treated with diisononyl phthalate co-treated with Dibutyl Phthalate co-treated with diisobutyl phthalate co-treated with butylbenzyl phthalate] affects the expression of PLPP3 mRNA (PMID 39150890)
- [diethyl phthalate co-treated with Diethylhexyl Phthalate co-treated with diisononyl phthalate co-treated with Dibutyl Phthalate co-treated with diisobutyl phthalate co-treated with butylbenzyl phthalate] affects the expression of PLPP7 mRNA (PMID 39150890)
- [diethyl phthalate co-treated with Diethylhexyl Phthalate co-treated with diisononyl phthalate co-treated with Dibutyl Phthalate co-treated with diisobutyl phthalate co-treated with butylbenzyl phthalate] results in increased expression of PLTP mRNA (PMID 39150890)
- [diethyl phthalate co-treated with Diethylhexyl Phthalate co-treated with diisononyl phthalate co-treated with Dibutyl Phthalate co-treated with diisobutyl phthalate co-treated with butylbenzyl phthalate] affects the expression of PLXNC1 mRNA (PMID 39150890)
- [diethyl phthalate co-treated with Diethylhexyl Phthalate co-treated with Dibutyl Phthalate co-treated with diisononyl phthalate co-treated with diisobutyl phthalate co-treated with butylbenzyl phthalate] results in decreased expression of PPARA mRNA (PMID 28013214)
- [diethyl phthalate co-treated with Dibutyl Phthalate co-treated with diisobutyl phthalate co-treated with Diethylhexyl Phthalate co-treated with butylbenzyl phthalate co-treated with diisononyl phthalate] results in decreased expression of PPARGC1A mRNA (PMID 37021957)
- [diethyl phthalate co-treated with Diethylhexyl Phthalate co-treated with diisononyl phthalate co-treated with Dibutyl Phthalate co-treated with diisobutyl phthalate co-treated with butylbenzyl phthalate] affects the expression of PRDM1 mRNA (PMID 39150890)
- [diethyl phthalate co-treated with Diethylhexyl Phthalate co-treated with diisononyl phthalate co-treated with Dibutyl Phthalate co-treated with diisobutyl phthalate co-treated with butylbenzyl phthalate] affects the expression of PRKAR2B mRNA (PMID 39150890)
- [diethyl phthalate co-treated with Diethylhexyl Phthalate co-treated with diisononyl phthalate co-treated with Dibutyl Phthalate co-treated with diisobutyl phthalate co-treated with butylbenzyl phthalate] affects the expression of PROCR mRNA (PMID 39150890)
- [diethyl phthalate co-treated with Diethylhexyl Phthalate co-treated with diisononyl phthalate co-treated with Dibutyl Phthalate co-treated with diisobutyl phthalate co-treated with butylbenzyl phthalate] affects the expression of PRSS23 mRNA (PMID 39150890)
- [diethyl phthalate co-treated with Diethylhexyl Phthalate co-treated with diisononyl phthalate co-treated with Dibutyl Phthalate co-treated with diisobutyl phthalate co-treated with butylbenzyl phthalate] affects the expression of PRXL2A mRNA (PMID 39150890)
- [diethyl phthalate co-treated with Diethylhexyl Phthalate co-treated with diisononyl phthalate co-treated with Dibutyl Phthalate co-treated with diisobutyl phthalate co-treated with butylbenzyl phthalate] affects the expression of PTGER2 mRNA (PMID 39150890)
- [diethyl phthalate co-treated with Diethylhexyl Phthalate co-treated with diisononyl phthalate co-treated with Dibutyl Phthalate co-treated with diisobutyl phthalate co-treated with butylbenzyl phthalate] affects the expression of PTGS2 mRNA (PMID 39150890)
- [bisphenol A co-treated with Diethylhexyl Phthalate co-treated with diethyl phthalate co-treated with diisononyl phthalate co-treated with di-n-octyl phthalate co-treated with Dibutyl Phthalate co-treated with butylbenzyl phthalate co-treated with diisodecyl phthalate] results in decreased expression of PTK2 protein (PMID 37364641)
- [diethyl phthalate co-treated with Diethylhexyl Phthalate co-treated with diisononyl phthalate co-treated with Dibutyl Phthalate co-treated with diisobutyl phthalate co-treated with butylbenzyl phthalate] affects the expression of PTPN5 mRNA (PMID 39150890)
- [diethyl phthalate co-treated with Diethylhexyl Phthalate co-treated with diisononyl phthalate co-treated with Dibutyl Phthalate co-treated with diisobutyl phthalate co-treated with butylbenzyl phthalate] affects the expression of PTPRN mRNA (PMID 39150890)
- [diethyl phthalate co-treated with Diethylhexyl Phthalate co-treated with Dibutyl Phthalate co-treated with diisobutyl phthalate co-treated with diisononyl phthalate co-treated with butylbenzyl phthalate] results in decreased secretion of PTX3 protein (PMID 38954831)
- [diethyl phthalate co-treated with Diethylhexyl Phthalate co-treated with diisononyl phthalate co-treated with Dibutyl Phthalate co-treated with diisobutyl phthalate co-treated with butylbenzyl phthalate] affects the expression of RALGDS mRNA (PMID 39150890)
- [diethyl phthalate co-treated with Diethylhexyl Phthalate co-treated with diisononyl phthalate co-treated with Dibutyl Phthalate co-treated with diisobutyl phthalate co-treated with butylbenzyl phthalate] affects the expression of RAMP1 mRNA (PMID 39150890)
